Pathway figure: Our previous work with phenoxazine PCs focused on noncore modified PCs and core modified PC 1
Paper: Structure–Property Relationships for Tailoring Phenoxazines as Reducing Photoredox Catalysts. Blaine G. McCarthy, et al. J Am Chem Soc. ;140(15):5088-5101. PMC5920687, F1

Caption: (A) Our previous work with phenoxazine PCs focused on noncore modified PCs and core modified PC 1. (B) Proposed general photoredox cycle that proceeds via an oxidative quenching pathway. 1PC: ground state PC; PC*: excited state PC, which can be either in the singlet (1PC*) or triplet (3PC*) excited state; 2PC•+: radical cation of the photoredox catalyst.
